Reaction: NAD+ + D-Altrose <-> NADH + H+ + D-Aldonolactone (SABIO-RK)

Pseudomonas reinekei: aldose 1-dehydrogenase (EC 1.1.1.121). Source: D-Fucose metabolism in a pseudomonad. I. Oxidation of D-fucose to D-fucono- -lactone by a D-aldohexose dehydrogenase (PMID 4335867).
  D-Altrose + NAD+ => NADH + D-Aldonolactone; rate law Michaelis-Menten; pH 8.1, 25 °C; concentration(NAD+) 0.002 M, Km(D-Altrose) 0.0024 M